Caption: Antifungal drug resistance (left side) is detected as elevated MIC due to direct effects on drug (orange circle) or drug target (blue star), via reduced binding affinity of the target for the drug, increased levels of the target that dilute the drug effect, or by reducing the intracellular drug concentration via drug efflux or blocked drug uptake. Antifungal drug tolerance (right side) is a physiological response to drug stress involving pathways that buffer the stress, such that some cells are able to grow, albeit slowly, in the presence of drug concentrations that are inhibitory to other cells in the population. This involves physiological shifts in: the cell wall or membrane integrity pathways (including pathways regulated by Hsp90, calcineurin, and the Crz1 transcription factor, and pathways affecting membrane lipid composition); protein translation machinery including the TOR pathway; and modifications of mitochondrial function. Loss of mitochondrial DNA in tolerant species (e.g., C. glabrata and Saccharomyces cerevisiae), also leads to high drug efflux via Pdr1 and drug resistance, but cellular fitness is highly compromised in these ‘petite’ isolates, which are therefore not thought to be clinically relevant. Heteroresistance (across top) is a semi-stable mechanism, often due to whole chromosome aneuploidy, that can confer either resistance (increased MIC), via increased expression of a target or of efflux pumps, or tolerance (susceptible MIC but increased growth in drug) via altered stress response pathways. Biofilms (bottom) are a sessile physiological state that grows slowly and exhibits drug resistance and/or tolerance due to multiple mechanisms, including sequestration of the drug by large amounts of extracellular matrix. Aneuploidy, gene amplification, copy number variation and loss of heterozygosity (LOH) can confer resistance or tolerance, depending on the specific genes and combinations of genes that are involved.
Paper: The importance of antimicrobial resistance in medical mycology. Neil A. R. Gow, et al. Nat Commun. 2022;13:5352. PMC9466305, F1
Pathway figure: Antifungal drug responses
